valerylsalicylate
organism not stated, Comparative Toxicogenomics Database, MeSH C401835

Valerylsalicylate results in decreased activity of protein:
- PTGS1 (PMID 15700047)
